Regulated entity: 2'-deoxycytidine
Type: small molecule
Organism: Homo sapiens
Identifier: CHEBI:15698

Curated causal relations that act on it:
CDA (Cytidine deaminase) down-regulates the quantity of 2'-deoxycytidine (small molecule) by chemical modification.
  Evidence (PMID 24183806; Homo sapiens): Cytidine deaminase (CDA, cytidine/2′-deoxycytidine aminohydrolase; EC 3.5.4.5, gene map locus 1p36.2-p35) is an enzyme of the pyrimidine salvage pathways, which catalyzes the formation of uridine and 2′-deoxyuridine by hydrolytic deamination of cytidine and 2′deoxycytidine, respectively.

DCK (Deoxycytidine kinase) down-regulates the quantity of 2'-deoxycytidine (small molecule) by chemical modification.
  Evidence (PMID 20637175; Homo sapiens): Human deoxycytidine kinase (dCK4; EC 2.7.1.74) catalyzes the phosphorylation of 2′-deoxycytidine (dCyd), 2′-deoxyadenosine and 2′-deoxyguanosine to their corresponding monophosphate forms, using ATP or UTP as phosphoryl donors. This reaction is the first and rate-limiting step of the deoxyribonucleoside salvage pathway, which provides deoxynucleoside triphosphates for DNA replication and repair as an alternative to de novo nucleotide synthesis

TK2 (Thymidine kinase 2, mitochondrial) down-regulates the quantity of 2'-deoxycytidine (small molecule) by chemical modification.
  Evidence (PMID 25215937; Homo sapiens): Thymidine kinase 2 (TK2, EC 27.1.21) catalyzes the transfer of the γ-phosphate group from ATP to the 5′-hydroxyl group of thymidine (dT), deoxycytidine (dC), or deoxyuridine (dU) to form their corresponding monophosphates.